LAMC1
Organism: Homo sapiens
Protein name: Laminin subunit gamma-1

Receptors in cell-cell communication lists:
- ITGA1 (Integrin alpha-1): listed by CellTalkDB, EMBRACE (via LIANA), LIANA consensus, LRdb, NicheNet v2, OmniPath ligrecextra, Ramilowski 2015, iTALK; putative; stimulation; PMID 32196115
- ITGA3 (Integrin alpha-3): listed by CellTalkDB, ConnectomeDB2025, EMBRACE (via LIANA), LRdb, NicheNet v2, OmniPath ligrecextra, Ramilowski 2015, iTALK; putative; stimulation; PMID 32196115, 9624186
- ITGA6 (Integrin alpha-6): listed by CellTalkDB, ConnectomeDB2025, EMBRACE (via LIANA), LRdb, NicheNet v2, OmniPath ligrecextra, Ramilowski 2015, iTALK; putative; stimulation; PMID 32196115, 10585296, 16413178, 7699012, 7721947, 10671376, 34188035, 11733063
- ITGA7 (Integrin alpha-7): listed by CellTalkDB, ConnectomeDB2025, EMBRACE (via LIANA), LRdb, NicheNet v2, OmniPath ligrecextra, Ramilowski 2015, iTALK; putative; stimulation; PMID 32196115, 11278916, 16413178
- ITGB1 (Integrin beta-1): listed by CellTalkDB, ConnectomeDB2025, EMBRACE (via LIANA), LRdb, NicheNet v2, OmniPath ligrecextra, Ramilowski 2015, iTALK; putative; stimulation; PMID 32196115, 10585296, 11278916, 16413178, 9624186, 34188035
- ITGB4 (Integrin beta-4): listed by CellTalkDB, ConnectomeDB2025, EMBRACE (via LIANA), LRdb, NicheNet v2, OmniPath ligrecextra, Ramilowski 2015, iTALK; putative; stimulation; PMID 32196115, 7699012, 7721947, 10671376, 11733063
- ITGA2 (Integrin alpha-2): listed by CellTalkDB, EMBRACE (via LIANA), LRdb, NicheNet v2, OmniPath ligrecextra, Ramilowski 2015, iTALK; putative; stimulation; PMID 32196115
- ITGAV (Integrin alpha-V): listed by CellTalkDB, EMBRACE (via LIANA), LRdb, NicheNet v2, OmniPath ligrecextra, Ramilowski 2015, iTALK; putative; stimulation; PMID 32196115
- DAG1 (Dystroglycan 1): listed by CellChatDB (via LIANA), CellChatDB v2, ConnectomeDB2025, LIANA consensus, OmniPath ligrecextra; LAMININ signalling; ecm-receptor; KEGG: hsa04512; inferred from the human pair; stimulation; PMID 16709410
- ITGA2+ITGB1: listed by CellChatDB (via LIANA), CellChatDB v2, CellPhoneDB (via LIANA), LIANA consensus, OmniPath ligrecextra; LAMININ signalling; ecm-receptor; KEGG: hsa04512
- ITGA6+ITGB1: listed by CellChatDB (via LIANA), CellChatDB v2, CellPhoneDB (via LIANA), LIANA consensus, OmniPath ligrecextra; LAMININ signalling; ecm-receptor; KEGG: hsa04512
- ITGA7+ITGB1: listed by CellChatDB (via LIANA), CellChatDB v2, CellPhoneDB (via LIANA), LIANA consensus, OmniPath ligrecextra; LAMININ signalling; ecm-receptor; KEGG: hsa04512
- CD44 (CD44 antigen): listed by CellChatDB (via LIANA), CellChatDB v2, LIANA consensus, OmniPath ligrecextra; LAMININ signalling; ecm-receptor; KEGG: hsa04512; stimulation
- ITGA3+ITGB1: listed by CellChatDB (via LIANA), CellChatDB v2, LIANA consensus, OmniPath ligrecextra; LAMININ signalling; ecm-receptor; KEGG: hsa04512
- ITGA6+ITGB4: listed by CellChatDB (via LIANA), CellChatDB v2, LIANA consensus, OmniPath ligrecextra; LAMININ signalling; ecm-receptor; KEGG: hsa04512
- ITGA9+ITGB1: listed by CellChatDB (via LIANA), CellChatDB v2, LIANA consensus, OmniPath ligrecextra; LAMININ signalling; ecm-receptor; KEGG: hsa04512
- ITGAV+ITGB8: listed by CellChatDB (via LIANA), CellChatDB v2, LIANA consensus, OmniPath ligrecextra; LAMININ signalling; ecm-receptor; KEGG: hsa04512
- SV2A (Synaptic vesicle glycoprotein 2A): listed by CellChatDB (via LIANA), CellChatDB v2, OmniPath ligrecextra; LAMININ signalling; ecm-receptor; KEGG: hsa04512; stimulation
- SV2B (Synaptic vesicle glycoprotein 2B): listed by CellChatDB (via LIANA), CellChatDB v2, OmniPath ligrecextra; LAMININ signalling; ecm-receptor; KEGG: hsa04512; stimulation
- SV2C (Synaptic vesicle glycoprotein 2C): listed by CellChatDB (via LIANA), CellChatDB v2, OmniPath ligrecextra; LAMININ signalling; ecm-receptor; KEGG: hsa04512; stimulation
- ITGA1+ITGB1: listed by CellChatDB (via LIANA), CellChatDB v2; LAMININ signalling; ecm-receptor; KEGG: hsa04512
- ITGAV+ITGB3: listed by CellPhoneDB v5; Adhesion by Laminin; ligand-receptor
- ITGB1+ITGA2: listed by CellPhoneDB v5; Adhesion by Laminin; ligand-receptor
- ITGB1+ITGA6: listed by CellPhoneDB v5; Adhesion by Laminin; ligand-receptor
- ITGB1+ITGA7: listed by CellPhoneDB v5; Adhesion by Laminin; ligand-receptor
- PTPRF (Receptor-type tyrosine-protein phosphatase F): listed by ConnectomeDB2025; PMID 9647658